Regulon: BkdR regulon
Organism: Bacillus pumilus SAFR-032
Source: RegPrecise 3
Regulator type: Transcription factor
Regulation mode: activator
Size: 8 genes in 2 operons
Method: comparative genomics reconstruction; positions are relative to the first gene's start codon
Biological process: Branched-chain amino acid degradation
Regulator family: Fis
Regulator locus tag: BPUM_2149
Regulog: BkdR - Bacillales

Regulated operons:
- ptb-bcd-buk-lpdV-bkdAA-bkdAB-bkdB. Sites: TGCAATAAAATGCA at -134 (score 5.4); TGCAAAAAGTTGCG at -113 (score 4.8). Genes: ptb (BPUM_2148): Phosphate butyryltransferase (EC 2.3.1.19); bcd (BPUM_2147): Leucine dehydrogenase (EC 1.4.1.9); buk (BPUM_2146): Butyrate kinase (EC 2.7.2.7); lpdV (BPUM_2145): Branched-chain alpha-keto acid dehydrogenase E3 subunit (dihydrolipoamide dehydrogenase); bkdAA (BPUM_2144): Branched-chain alpha-keto acid dehydrogenase E1 subunit (2-oxoisovalerate dehydrogenase alpha subunit); bkdAB (BPUM_2143): Branched-chain alpha-keto acid dehydrogenase E1 subunit (2-oxoisovalerate dehydrogenase beta subunit); bkdB (BPUM_2142): Branched-chain alpha-keto acid dehydrogenase E2 subunit (lipoamide acyltransferase).
- bkdR. Sites: TGCAATTTTTTGCA at -61 (score 5.6); TGCAAATTTTTTCA at -31 (score 4.7). Genes: bkdR (BPUM_2149): Transcriptional regulator of isoleucine and valine utilization, Fis family.
